Curated chemical-gene interactions, Comparative Toxicogenomics Database
Organism: Homo sapiens

The compound results in decreased activity of protein:
- CYP1A1, CYP1B1 (PMID 33814510)
- PTGS2 (PMID 15887009)

The compound affects the expression of mRNA:
- HLA-DMA, HLA-DMB, HLA-DPA1 (PMID 25811541)

The compound affects the secretion of protein:
- FGF2 (PMID 24431307)

The compound results in increased secretion of protein:
- VEGFA (PMID 24431307)

Interactions in context:
- the compound binds to and results in decreased activity of CA2 protein (PMID 17826101)
- the compound binds to and results in decreased activity of CA3 protein (PMID 17826101)
- the compound affects the reaction [Lipopolysaccharides results in increased secretion of FGF2 protein] (PMID 24431307)
- the compound inhibits the reaction [SLC22A2 protein results in increased uptake of 4-(4-dimethylaminostyryl)-1-methylpyridinium] (PMID 21599003)

Effects on cell and tissue processes:
- the compound inhibits the reaction [Lipopolysaccharides results in increased positive regulation of cell population proliferation], in Microvessels, Endothelial Cells, Cell Line, Transformed (PMID 24431307)

Compound: valdecoxib (MeSH C406224)
